A compound

Properties
  Sequence: Tyr Asn Trp Asn Ser Phe Gly Leu Arg Phe-NH2
  Type: Peptide
  Organism: Homo sapiens

Classification
  Bioactive peptides > Hypothalamic hormones > Metastin

Name of this compound: Kisspeptin-10
KEGG compound C16093

Cross-references
  PubChem: 47205403
  ChEBI: 80307
  J-GLOBAL: J1.611.232A
